TMEM105 (Homo sapiens): relations recorded in Comparative Toxicogenomics Database
This database curates links between chemicals and genes. Its gene-to-gene pairs are inferred by rule, often only because both genes are linked to the same chemical, so the cited papers may not show a direct effect.

TMEM105 has its expression controlled by TGFB1 [PMID 30165855].
TMEM105 is affected by 17beta-estradiol [PMID 30165855]; Aflatoxin B2 alpha [PMID 30157460]; Arsenic [PMID 31135185]; Resveratrol [PMID 23557933]; aflatoxin B1 [PMID 30157460]; all-trans-retinoic acid [PMID 23724009]; benzo[a]pyrene [PMID 27901495, 30157460]; folic acid [PMID 21867686]; rotenone [PMID 29955902]; silicon dioxide [PMID 25895662]; valproic acid [PMID 29154799].